Curated chemical-gene interactions, Comparative Toxicogenomics Database
Organism: Homo sapiens

Effects on cell and tissue processes:
- [Tamoxifen results in increased susceptibility to the compound] which results in increased calcium-mediated signaling, in Neuroglia, Cell Line, Tumor (PMID 11034078)

Compound: Purinergic Agents (MeSH D058905)
